Glycine biosynthesis in Opitutus terrae (strain DSM 11246 / JCM 15787 / PB90-1)

Class: Amino-acid biosynthesis

Sub-pathway: glycine from L-serine
Step 1 of 1: Serine hydroxymethyltransferase, gene glyA (Oter_4027), UniProt B1ZZW8, EC 2.1.2.1
  (6R)-5,10-methylene-5,6,7,8-tetrahydrofolate + glycine + H2O = (6S)-5,6,7,8-tetrahydrofolate + L-serine [RHEA:15481]
  Cofactors: pyridoxal 5'-phosphate
  Location: Cytoplasm
  Evidence for the pathway: by sequence model
